# 5-Chloro-1H-pyrrole-2-carbonyl-[peptidyl-carrier protein] + FADH2 + Cl- + Oxygen <=> 4,5-Dichloro-1H-pyrrole-2-carbonyl-[peptidyl-carrier protein] + FAD + 2 H2O
KEGG reaction R12022

Equation:
5-Chloro-1H-pyrrole-2-carbonyl-[peptidyl-carrier protein] + FADH2 + Cl- + Oxygen <=> 4,5-Dichloro-1H-pyrrole-2-carbonyl-[peptidyl-carrier protein] + FAD + 2 H2O

Compounds:
H2O (C00001, H2O)
Oxygen (C00007, O2)
FAD (C00016, C27H33N9O15P2)
Cl- (C00698, Cl)
FADH2 (C01352, C27H35N9O15P2)
5-Chloro-1H-pyrrole-2-carbonyl-[peptidyl-carrier protein] (C21855, C5H3ClNOSR)
4,5-Dichloro-1H-pyrrole-2-carbonyl-[peptidyl-carrier protein] (C21856)

Substrate-product pairs:
5-Chloro-1H-pyrrole-2-carbonyl-[peptidyl-carrier protein] / 4,5-Dichloro-1H-pyrrole-2-carbonyl-[peptidyl-carrier protein] (RC00949)

Enzymes:
1H-pyrrole-2-carbonyl-[peptidyl-carrier protein] chlorinase (EC 1.14.19.56)

Comment:
the second step of two-step reaction (see R12023, R12021+R12022)

Cross-references:
RHEA: 56391
